Kinetic measurements of one enzymatic reaction
Sus scrofa: alcohol dehydrogenase (NADP+) (EC 1.1.1.2), AKR1A1 (P50578). Source: Investigation of the arylnitroso reductase activity of pig liver aldehyde reductase (PMID 3527154).
  forward direction; tissue liver; rate law Michaelis-Menten; pH 7, 25 °C; Km(p-Nitrosophenol) 0.00021 M, concentration(NADP+) 0.001 M, kcat 19 s^-1, concentration(p-Nitrosophenol) 0 to 0.001 M

Reaction: NADP+ + p-Nitrosophenol <-> H+ + NADPH + p-Nitrosocyclohexa-2,5-dien-1-one (SABIO-RK)